Automatic matches of the figure's words to Homo sapiens gene names (unchecked): TNF, BAX, MTOR

Caption: High-dose VC could mediate by inhibiting apoptosis and inflammatory, and promoting autophagy through regulating MAPK, NF-κB and PI3K/AKT/mTOR pathway
Paper: High-dose Vitamin C injection ameliorates against sepsis-induced myocardial injury by anti-apoptosis, anti-inflammatory and pro-autophagy through regulating MAPK, NF-κB and PI3K/AKT/mTOR signaling pathways in rats. Ya-Nan Cui, et al. Aging (Albany NY). 2024 Apr 30;16(8). PMC11087106, F7
Pathway figure: High-dose Vitamin C injection ameliorates against sepsis-induced myocardial injury by anti-apoptosis, anti-inflammatory and pro-autophagy through regulating MAPK, NFKB and PI3K/AKT/mTOR signaling pathways in rats
